Reaction: 75 D-glucose (MNXM1364061) + 225 alpha-D-glucose 1-phosphate (MNXM1364214) = Starch n=300 repeat units (80 repeat units amylose, 220 repeat units amylopectin, corresponds to maize starch) (MNXM146233) + 225 phosphate (MNXM9) + 73 H2O (WATER)
Not balanced or not checked.
Compounds:
- D-glucose (MNXM1364061; chebi:4167), C6H12O6, charge 0, SMILES OC[C@H]1OC(O)[C@H](O)[C@@H](O)[C@@H]1O
- alpha-D-glucose 1-phosphate (MNXM1364214; chebi:58601), C6H11O9P, charge -2, SMILES O=P([O-])([O-])O[C@H]1O[C@H](CO)[C@@H](O)[C@H](O)[C@H]1O
- Starch n=300 repeat units (80 repeat units amylose, 220 repeat units amylopectin, corresponds to maize starch) (MNXM146233; biggM:starch300)
- phosphate (MNXM9; chebi:43474), HO4P, charge -2, SMILES [H]OP(=O)([O-])[O-]
- H2O (WATER; mnx:WATER), H2O, charge 0, SMILES [H]O[H]

The same reaction in each source database:
- ModelSEED: 73 H2O + 225 Phosphate + starch n=300 repeat units (80 repeat units amylose, 220 repeat units amylopectin, corresponds to maize starch) = 75 D-Glucose + 225 Glucose-1-phosphate

Names: degradation of starch300 by phosphorylase, amylase, dextrinase, maltase (chloroplast), 1:3 glc:g1p (light-dep rxn); R_STARCH300DEGR; degradation of starch300 by phosphorylase, amylase, dextrinase, maltase, 1:3 glc:g1p (light-dep rxn)

Source identifiers: ModelSEED rxn34268
MetaNetX MNXR180603
